Compound: 7-Deoxycylindrospermopsin
KEGG compound C22221

Properties:
  Formula: C15H21N5O6S
  Exact mass: 399.1213
  Mol weight: 399.42

Reactions:
  7-Deoxycylindrospermopsin + 2-Oxoglutarate + Oxygen <=> Cylindrospermopsin + Succinate + CO2 (R12509, EC 1.14.11.70)
  7-Deoxycylindrospermopsin + 2-Oxoglutarate + Oxygen <=> 7-epi-Cylindrospermopsin + Succinate + CO2 (R12510, EC 1.14.11.70)

Cross-references:
  PubChem: 405226412
